L-tyrosine Biosynthesis (MetaCyc pathway class)

ModelSEED biochemistry holds 19 reactions in this class.

Broader classes: Proteinogenic Amino Acid Biosynthesis; Amino Acid Biosynthesis

Pathways whose reactions all fall in this class (9):
- 3-dehydroquinate biosynthesis I (2 reactions)
- 4-hydroxyphenylpyruvate biosynthesis (1 reactions)
- chorismate biosynthesis from 3-dehydroquinate (10 reactions)
- chorismate biosynthesis I (12 reactions)
- L-tyrosine biosynthesis I (3 reactions)
- L-tyrosine biosynthesis II (3 reactions)
- L-tyrosine biosynthesis III (3 reactions)
- L-tyrosine biosynthesis IV (1 reactions)
- superpathway of L-tyrosine biosynthesis (15 reactions)